Organism: Homo sapiens

Regulation collected from pathway and interaction resources:
- AR (Androgen receptor) regulates transcription of [this gene product] [HTRIdb; PMID 20610535]
- FOXP3 (Forkhead box protein P3) regulates transcription of [this gene product] [HTRIdb; PMID 20554955]
- Small molecules without a cited paper, each acts on [this gene product]: 132971, 5755 [CancerDrugsDB]

Intercellular roles and location: intracellular, transmembrane

Target: DSE
Identifier: Q9UL01
Protein name: Dermatan-sulfate epimerase